Neuroinflammation leads to Increase, Cell injury/death
Key event relationship 1687, AOP-Wiki
Upstream event: Neuroinflammation
Downstream event: Increase, Cell injury/death

Taxa (evidence): rat (high), mouse (high)
Life stages: All life stages
Sex: Male, Female

Part of:
- Binding of electrophilic chemicals to SH(thiol)-group of proteins and /or to seleno-proteins involved in protection against oxidative stress during brain development leads to impairment of learning and memory (AOP 17)
- Co-activation of IP3R and RyR leads to reduced IQ and increased socio-economic burden through non-cholinergic mechanisms (AOP 490)

Description:
Cells of the innate (microglia and astrocytes) and of the adaptive (infiltrating monocytes and lymphocytes) immune system of the brain have various ways to kill neighboring cells. This is in part due to evolutionary-conserved mechanisms evolved to kill virus-infected cells or tumor cells; in part it is a bystander phenomenon due to the release of mediators that should activate other cells and contribute to the killing of invading micro-organisms. An exaggerated or unbalanced activation of immune cells can thus lead to parenchymal (neuronal) cell death (Gehrmann et al., 1995). Mediators known to have such effects comprise components of the complement system and cytokines/death receptor ligands triggering programmed cell death (Dong and Benveniste, 2001). Various secreted proteases (e.g. matrix metalloproteases), lipid mediators (e.g. ceramide or gangliosides) or reactive oxygen species can contribute to bystander death of neurons (Chao et al., 1995; Nakajima et al., 2002; Brown and Bal-Price, 2003; Kraft and Harry, 2011; Taetzsch and Block, 2013). The equimolar production of superoxide and NO from glial cells can lead to high steady levels of peroxynitrite, which is a very potent cytotoxicant (Yuste et al., 2015). Already stressed neurons, with an impaired anti-oxidant defence system, are more sensitive to such mediators (Xu et al., 2015). Healthy cells continuously display anti "eat-me" signals, while damaged and stressed neurons/neurites display "eat-me" signals that may be recognized by microglia as signals to start phagocytosis (Neher et al., 2012) or by astrocytes (Wakida et al., 2018; Byun and Chung, 2018; Gomez-Arboledas et al., 2018; Morizawa et al., 2017). Reactive astrocytes are also able to release neurotoxic molecules (Mena and Garcia de Ybenes, 2008; Niranjan, 2014). However, astrocytes may also be protective due to their capacity to quench free radicals and secrete neurotrophic factors. The activation of astrocytes may reduce neurotrophic support to neurons (for review, Mena and Garcia de Ybenes, 2008).

Biological plausibility:
In vitro co-culture experiments have demonstrated that reactive glial cells (microglia and astrocytes) can kill neurons (Chao et al., 1995; Brown and Bal-Price, 2003; Kraft and Harry, 2011; Taetzsch and Block, 2013) and that interventions with e.g. i-NOS inhibition can rescue the neurons (Yadav et al., 2012; Brzozowski et al., 2015). Drugs that block Toll like receptor pathways, which are expressed by glial cells have been proven to be protective by decreasing ROS and RNS production (Lucas et al., 2013).
Reactive microglia can remove synapses, a process known as synapse stripping (Banati et al., 1993; Kettenmann et al., 2013). Reactive astrocytes were also associated with neurite and synapse reduction (Calvo-Ochoa et al., 2014). Microglia can modulate synapse plasticity, an effect mediated by cytokines. During development, microglia can promote synaptogenesis or engulf synapses, a process known as synaptic pruning (for review, Jebelli et al., 2015). It is hypothesized that alterations in microglia functioning during synapse formation and maturation of the brain can have significant long-term effects on the final established neural circuits (for review, Harry and Kraft, 2012). The fact that astrocytes can receive and respond to the synaptic information produced by neuronal activity, owing to their expression of a wide range of neurotransmitter receptors, has given rise to the concept of tripartite synapse (for review, Perez-Alvarez and Araque, 2013; Bezzi and Volterra, 2001). Pro-inflammatory cytokines, such as TNF-a, IL-1b and IL-6, which are produced by reactive astrocytes, are on one side implicated in synapse formation and scaling, long-term potentiation and neurogenesis (for review, Bilbo and Schwartz, 2009) and on the other side can kill neurons (Chao et al., 1995; Kraft and Harry, 2011). Taken together, this suggests that neuron-glia interactions are tightly regulated and that an imbalance, such as increased or long-term release of these inflammatory mediators may lead to deleterious effects on neurons.

Empirical evidence:
Mercury
Mercury accumulates in the brain particularly in astrocytes and induce astrocyte swelling, excitatory amino acid release and decreased anti-oxidant protections (Shanker et al., 2003; Allen et al., 2001), features that are also observed in reactive astrocytes. Due to the central role of astrocytes for neuronal function (control of water transport, production of trophic factors, of anti-oxidants, tri-partite synapse,… (Ximeres da Silva, 2016; Bezzi and Volterra, 2001; Hertz and Zielke, 2004; Sidoryk-Wegrzynowicz et al., 2011), it is thought that neuronal dysfunction may be secondary to disturbance in astrocytes (Aschner et al., 2007).
Perinatal exposure (GD7-PD21) of rat to MeHgCl (0.5 mg/kg bw/day) in drinking water lead to gliosis in cerebellum of immature rats (PD21) without affecting the cholinergic system. In contrast, at PD36, astrogliosis was accompanied by an increase of muscarinic M2-immunopositive Bergman cells and a lack of M3 muscarinic receptors in the molecular layer. These results suggest that astrogliosis which is observed first at PD21 may be responsible of the delayed effects of mercury on neurons (Roda et al., 2008).
Developmental exposure of mice from GD8 to PD21 to 50 mM HgCl2 in maternal drinking water: Female offsprings exhibited higher neuroinflammation which is associated with altered social behavior (Zhang et al., 2013).
MG17, a novel triazole derivative, was able to reduce mercury-induced upregulation of IL-1b, IL-6 and TNF-a (measured by RT-PCR) and proved to be protective against mercury-induced neurodegeneration (Matharasala et al., 2017).
Adult rats exposed to MeHg (5mg/kg bw) for 12 consecutive days exhibited piknotic nuclei in cerebellar granule cells, what was reverted by a co-administration of CA074 an inhibitor of cathepsin released by activated microglia. These observations strongly suggest that the mercury–induced neuronal pathological changes are secondary to microglial activation (Sakamoto et al., 2008).
Acrylamide
Rats exposed to acrylamide (20 mg/kg bw for 4 weeks) together with farmesol (sequiterpene) showed a downregulation of astrogliosis (i.e. decreased GFAP) and of microgliosis (i.e. decreased Iba1) and of TNF-a, Il-1b and i-NOS in cortex, hippocampus and striatum. This was associated with a marked improvement in motor coordination and a decrease in markers of oxidative stress, as compared to rats exposed to acrylamide alone (Santhanasabapathy et al., 2015).

Uncertainties and inconsistencies:
In 3D rat brain cell-cultures, co-administration of the pro-inflammatory cytokine IL-6 (10 ng/ml) together with non-cytotoxic concentrations of MeHgCl (3 x 10-7 M) for 10 days protected from the mercury-induced decreased in MAP2 immunostaining, suggesting a positive effect of IL-6, in accord with its descibed trophic activity (Eskes et al., 2002).

Quantitative understanding:
The consequences of neuroinflammation depends rather on the balance between the pro-inflammatory/neurodegenerative and anti-inflammatory/alternative/neuro-reparative side, of the duration and probably of the cellular context. There is not enough literature describing an inhibition of mercury-induced neuroinflammation and the potential protection on neurons.

Taxonomic applicability:
Most experimental evidences derived from mouse and rat studies.

References:
Allen, J.W., Shanker, G., Aschner, M., 2001. Methylmercury inhibits the in vitro uptake of the glutathione precursor, cystine, in astrocytes, but not in neurons. Brain Res. 894, 131-40.
Aschner, M., et al., 2007. Involvement of glutamate and reactive oxygen species in methylmercury neurotoxicity. Braz J Med Biol Res. 40, 285-91.
Banati, R.B., et al., 1993. Cytotoxicity of microglia. Glia. 7, 111-8.
Bezzi, P., Volterra, A., 2001. A neuron-glia signalling network in the active brain. Curr Opin Neurobiol. 11, 387-94.
Bilbo, S.D., Schwarz, J.M., 2009. Early-life programming of later-life brain and behavior: a critical role for the immune system. Front Behav Neurosci. 3, 14.
Brown GC, Bal-Price A. 2003. Inflammatory neurodegeneration mediated by nitric oxide, glutamate, and mitochondria. Mol Neurobiol 27(3): 325-355.
Brzozowski MJ, Jenner P, Rose S. 2015. Inhibition of i-NOS but not n-NOS protects rat primary cell cultures against MPP(+)-induced neuronal toxicity. J Neural Transm 122(6): 779-788.
Byun YG, Chung WS., A Novel In Vitro Live-imaging Assay of Astrocyte-mediated Phagocytosis Using pH Indicator-conjugated Synaptosomes., J Vis Exp. 2018 Feb 5;(132). doi: 10.3791/56647.
Calvo-Ochoa, E., et al., 2014. Short-term high-fat-and-fructose feeding produces insulin signaling alterations accompanied by neurite and synaptic reduction and astroglial activation in the rat hippocampus. J Cereb Blood Flow Metab. 34, 1001-8.
Chao CC, Hu S, Peterson PK. 1995. Glia, cytokines, and neurotoxicity. CritRevNeurobiol 9: 189-205.
Dong Y, Benveniste EN. 2001. Immune Function of Astrocytes. Glia 36: 180-190.
Eskes C, Honegger P, Juillerat-Jeanneret L, Monnet-Tschudi F. 2002. Microglial reaction induced by noncytotoxic methylmercury treatment leads to neuroprotection via interactions with astrocytes and IL-6 release. Glia 37(1): 43-52.
Gehrmann J, Banati RB, Wiessnert C, Hossmann KA, Kreutzberg GW. 1995. Reactive microglia in cerebral ischaemia: An early mediator of tissue damage? NeuropatholApplNeurobiol 21: 277-289.
Gomez-Arboledas A, Davila JC, Sanchez-Mejias E, Navarro V, Nuñez-Diaz C, Sanchez-Varo R, Sanchez-Mico MV, Trujillo-Estrada L, Fernandez-Valenzuela JJ, Vizuete M, Comella JX, Galea E, Vitorica J, Gutierrez A., Phagocytic clearance of presynaptic dystrophies by reactive astrocytes in Alzheimer's disease., Glia. 2018 Mar;66(3):637-653. doi: 10.1002/glia.23270. Epub 2017 Nov 27.
Harry, G.J., Kraft, A.D., 2012. Microglia in the developing brain: a potential target with lifetime effects. Neurotoxicology. 33, 191-206.
Hertz, L., Zielke, H.R., 2004. Astrocytic control of glutamatergic activity: astrocytes as stars of the show. Trends Neurosci. 27, 735-43.
Jebelli, J., et al., 2015. Glia: guardians, gluttons, or guides for the maintenance of neuronal connectivity? Ann N Y Acad Sci. 1351, 1-10.
Kettenmann, H., Kirchhoff, F., Verkhratsky, A., 2013. Microglia: new roles for the synaptic stripper. Neuron. 77, 10-8.
Kraft AD, Harry GJ. 2011. Features of microglia and neuroinflammation relevant to environmental exposure and neurotoxicity. International journal of environmental research and public health 8(7): 2980-3018.
Lucas, K., Maes, M., 2013. Role of the Toll Like receptor (TLR) radical cycle in chronic inflammation: possible treatments targeting the TLR4 pathway. Mol Neurobiol. 48, 190-204.
Matharasala, G., Samala, G., Perumal, Y., 2017. MG17, a novel triazole derivative abrogated neuroinflammation and related neurodegenerative symptoms in rodents. Curr Mol Pharmacol.
Mena MA, Garcia de Yebenes J. 2008. Glial cells as players in parkinsonism: the "good," the "bad," and the "mysterious" glia. Neuroscientist 14(6): 544-560.
Morizawa YM, Hirayama Y, Ohno N, Shibata S, Shigetomi E, Sui Y, Nabekura J, Sato K, Okajima F, Takebayashi H, Okano H, Koizumi S., Reactive astrocytes function as phagocytes after brain ischemia via ABCA1-mediated pathway., Nat Commun. 2017 Jun 22;8(1):28. doi: 10.1038/s41467-017-00037-1. Erratum in: Nat Commun. 2017 Nov 14;8(1):1598.
Nakajima K, Tohyama Y, Kohsaka S, Kurihara T. 2002. Ceramide activates microglia to enhance the production/secretion of brain-derived neurotrophic factor (BDNF) without induction of deleterious factors in vitro. J Neurochem 80: 697-705.
Niranjan R. 2014. The role of inflammatory and oxidative stress mechanisms in the pathogenesis of Parkinson's disease: focus on astrocytes. Mol Neurobiol 49(1): 28-38.
Neher JJ, Neniskyte U, Brown GC. 2012. Primary phagocytosis of neurons by inflamed microglia: potential roles in neurodegeneration. Frontiers in pharmacology 3: 27.
Perez-Alvarez, A., Araque, A., 2013. Astrocyte-neuron interaction at tripartite synapses. Curr Drug Targets. 14, 1220-4.
Roda, E., et al., 2008. Cerebellum cholinergic muscarinic receptor (subtype-2 and -3) and cytoarchitecture after developmental exposure to methylmercury: an immunohistochemical study in rat. J Chem Neuroanat. 35, 285-94.
Sakamoto, M., et al., 2008. Possible involvement of cathepsin B released by microglia in methylmercury-induced cerebellar pathological changes in the adult rat. Neurosci Lett. 442, 292-6.
Shanker, G., Syversen, T., Aschner, M., 2003. Astrocyte-mediated methylmercury neurotoxicity. Biol Trace Elem Res. 95, 1-10.
Santhanasabapathy, R., et al., 2015. Farnesol quells oxidative stress, reactive gliosis and inflammation during acrylamide-induced neurotoxicity: Behavioral and biochemical evidence. Neuroscience. 308, 212-27.
Sidoryk-Wegrzynowicz, M., et al., 2011. Role of astrocytes in brain function and disease. Toxicol Pathol. 39, 115-23.
Taetzsch T, Block ML. 2013. Pesticides, microglial NOX2, and Parkinson's disease. J Biochem Mol Toxicol 27(2): 137-149.
Wakida NM, Cruz GMS, Ro CC, Moncada EG, Khatibzadeh N, Flanagan LA, Berns MW., Phagocytic response of astrocytes to damaged neighboring cells., PLoS One. 2018 Apr 30;13(4):e0196153. doi: 10.1371/journal.pone.0196153. eCollection 2018.
Ximenes-da-Silva, A., 2016. Metal Ion Toxins and Brain Aquaporin-4 Expression: An Overview. Front Neurosci. 10, 233.
Xu, S., et al., 2015. Wogonin prevents rat dorsal root ganglion neurons death via inhibiting tunicamycin-induced ER stress in vitro. Cell Mol Neurobiol. 35, 389-398.
Yadav, S., et al., 2012. Role of secondary mediators in caffeine-mediated neuroprotection in maneb- and paraquat-induced Parkinson's disease phenotype in the mouse. Neurochem Res. 37, 875-84.
Yuste, J.E., et al., 2015. Implications of glial nitric oxide in neurodegenerative diseases. Front Cell Neurosci. 9, 322.
Zhang, Y., Bolivar, V.J., Lawrence, D.A., 2013. Maternal exposure to mercury chloride during pregnancy and lactation affects the immunity and social behavior of offspring. Toxicol Sci. 133, 101-11.